Protein: Lsr (lipolysis stimulated lipoprotein receptor)
Species: Mus musculus
Database: PhosphoSitePlus regulatory sites
Protein type: Membrane protein, integral; Receptor, misc.
UniProt: Q99KG5-2

Modified sites with a known effect (2):
- Y237 phosphorylation: CCCPEALyAAGKAAT | function: intracellular localization | note: inhibits epithelial barrier function | PMID 31574128
- S288 phosphorylation: PGDFDRTsSVGGHSS | function: intracellular localization | note: at tricellular tight junctions | PMID 24889144
